A KEGG ortholog group

Pathways:
  Epithelial cell signaling in Helicobacter pylori infection (map05120)

Modules:
  Helicobacter pylori pathogenicity signature, cagA pathogenicity island (M00564)

Functional classification:
  KEGG Orthology (KO) > Brite Hierarchies > Protein families: signaling and cellular processes > Secretion system
  Secretion system > Type IV secretion system > Cag pathogenicity island (PAI) protein

This ortholog is cag pathogenicity island protein 5.
KEGG ortholog K12090
Symbol: cag5

Cross-references:
  COG: COG3505
  TC: 3.A.7.12.1

References:
  Kutter S et al. Protein subassemblies of the Helicobacter pylori Cag type IV secretion system revealed by localization and interaction studies. J Bacteriol 190:2161-71 (2008) doi:10.1128/JB.01341-07
  Fischer W et al. Systematic mutagenesis of the Helicobacter pylori cag pathogenicity island: essential genes for CagA translocation in host cells and induction of interleukin-8. Mol Microbiol 42:1337-48 (2001) doi:10.1046/j.1365-2958.2001.02714.x
